MNXR193761: UDP-3-O-acyl-N-acetylglucosamine deacetylase

Reaction: UDP-3-O-[(3R)-3-hydroxy-13-methyltetradecanoyl]-alpha-D-glucosamine + acetate = UDP-3-O-[(3R)-3-hydroxy-13-methyltetradecanoyl]-N-acetyl-alpha-D-glucosamine + H2O
Mass and charge balanced.
EC numbers: 3.5.1.108 (UDP-3-O-acyl-N-acetylglucosamine deacetylase)

The same reaction in each source database:
- MetaCyc RXN-22242: UDP-3-O-[(3R)-3-hydroxy-13-methyltetradecanoyl]-N-acetyl-alpha-D-glucosamine + H2O => UDP-3-O-[(3R)-3-hydroxy-13-methyltetradecanoyl]-alpha-D-glucosamine + acetate
